LncRNA: A Potential Target for Host-Directed Therapy of Candida Infection
LncRNA: A Potential Target for Host-Directed Therapy of Candida Infection. Ye Wang, et al. Pharmaceutics. 2022 Mar;14(3):621. PMC8954347, F1

The main PRRs involved in immunity to Candida. Cell surface TLR2, TLR4, and TLR6 sense mannans and intracellular TLR9 sense DNA, and they all signal to IRAKs through MYD88. Then, the phosphorylation of IRAK4/IRAK1/TRAF6 activates the NF-κB pathway. Dectin-1 and DC-SIGN also activate NF-κB signaling via the RAS-RAF-1 pathway. Moreover, the dectin-1 homodimer, the dectin-2 and dectin-3 heterodimers, and Mincle recruit Syk in a FcγR-dependent manner to form a CARD9/BCL-10/MALT1 scaffold, which activates NF-κB in a classical way. In addition, dectin-1 mediates the formation of the CARD9/BCL-10/MALT1 complex to promote IL-1β secretion via the non-classical caspase-8 pathway. In response to TLR4, the MAPK/c-Fos pathway is also activated by MYD88, while the transcription of IFN-α/β is promoted by TRIF-mediated IRF3. PRRs, pattern recognition receptors; TLR, toll-like receptor; IRAKs, the interleukin-1 receptor-associated kinases; MYD88, myeloid differentiation primary response 88; IRAK4, interleukin-1 receptor-associated kinase 4; IRAK1, interleukin-1 receptor-associated kinase 1; TRAF6, tumor necrosis factor receptor-associated factor 6; NF-κB, the nuclear factor-kappa B; DC-SIGN, dendritic cell-specific intercellular adhesion molecule-3-grabbing non-integrin; Mincle, macrophage-inducible C-type lectin; FcγR, Fc-gamma receptor; CARD9, caspase recruitment domain containing protein 9; BCL-10, B-cell lymphoma 10; IL, interleukin; MAPK, mitogen-activated protein kinases; IFN, interferons; TRIF, Toll/IL-1R domain-containing adaptor-inducing IFN-beta; IRF3, interferons regulatory factor 3.

Candidate Homo sapiens genes, from OCR of the figure and alias matching: IRF3, TLR4, MYD88, TLR2, TLR6, IRAK4, IRAK1, TRAF6, TLR9, SYK, CARD9, BCL10, MALT1, IL1B
